MNXR110437: R06671

Reaction: dehydrorabelomycin = kinobscurinone
Not balanced or not checked.
Compounds:
- dehydrorabelomycin (MNXM5118; chebi:31461), C19H12O5, charge 0, SMILES CC1=CC2=CC(O)=C3C(=O)C4=C(C=CC=C4O)C(=O)C3=C2C(O)=C1
- kinobscurinone (MNXM7468; chebi:31752), C18H10O5, charge 0, SMILES CC1=CC(O)=C2C(=C1)C(=O)C1=C2C(=O)C2=C(C1=O)C(O)=CC=C2

The same reaction in each source database:
- KEGG R06671: Dehydrorabelomycin <=> Kinobscurinone
- ModelSEED rxn04506 (R06671): Dehydrorabelomycin = Kinobscurinone
